Regulog: SO3393 - Shewanellaceae
Species: Shewanellaceae
Database: RegPrecise 3
Biological process: Drug resistance
Regulator family: TetR
Regulator type: Transcription factor
Regulation mode: repressor
Genomes: Shewanella sp MR-4 (2 genes); Shewanella sp MR-7 (2 genes); Shewanella sp ANA-3 (2 genes); Shewanella oneidensis MR-1 (2 genes); Shewanella piezotolerans WP3 (2 genes); Shewanella denitrificans OS217 (2 genes); Shewanella frigidimarina NCIMB 400 (2 genes); Shewanella putrefaciens CN-32 (2 genes); Shewanella loihica PV-4 (2 genes); Shewanella baltica OS155 (2 genes); Shewanella amazonensis SB2B (2 genes); Shewanella sp W3-18-1 (2 genes); Shewanella woodyi ATCC 51908 (2 genes); Shewanella sediminis HAW-EB3 (2 genes)
Most common sites: TTTTGAATGTTTGTTCAAAA, TTTTGAACAAACATTCAAAA, TCTTGAATGTGCATTCAAGA, TCTTGAATGCACATTCAAGA, ATTTGAACGATCATTCAAGA, TCTTGAATGATCGTTCAAAT

Regulated gene orthologs, most conserved first:
- SO3393 (Transcriptional regulator, TetR family): 14 of 14 genomes (Shewmr4_1157, Shewmr7_1228, Shewana3_1158, SO_3393, swp_0976, Sden_1229, Sfri_1088, Sputcn32_2721, Shew_3099, Sbal_1248, Sama_2408, Sputw3181_1291, Swoo_4056, Ssed_3643)
- SO3392 (NADH-dependent flavin oxidoreductase, Oye family): 14 of 14 genomes (Shewmr4_1158, Shewmr7_1229, Shewana3_1159, SO_3392, swp_0975, Sden_1230, Sfri_1089, Sputcn32_2720, Shew_3098, Sbal_1249, Sama_2407, Sputw3181_1292, Swoo_4055, Ssed_3644)
